MNXR195360: CDP-diacylglycerol--inositol 3-phosphatidyltransferase

Reaction: CMP + 1-Phosphatidyl-D-myo-inositol + 2 H(+) = inositol + CDP-1,2-diacylglycerol
Mass and charge balanced.
Compounds:
- CMP (MNXM1103302; chebi:60377), C9H12N3O8P, charge -2, SMILES NC1=NC(=O)N([C@@H]2O[C@H](COP(=O)([O-])[O-])[C@@H](O)[C@H]2O)C=C1
- 1-Phosphatidyl-D-myo-inositol (MNXM1106973; sabiorkM:5435), C11H17O13P*2, charge 0, SMILES [*]C(=O)OCC(COP(=O)(O)OC1C(O)C(O)C(O)C(O)C1O)OC([*])=O
- H(+) (MNXM1; mnx:PROTON), H, charge 1, SMILES [H+]
- inositol (MNXM727692; chebi:24848), C6H12O6, charge 0, SMILES OC1C(O)C(O)C(O)C(O)C1O
- CDP-1,2-diacylglycerol (MNXM732255; sabiorkM:1322), C14H19N3O15P2*2, charge 0, SMILES [*]C(=O)OCC(COP(=O)(O)OP(=O)(O)OCC1OC(N2C=CC(N)=NC2=O)C(O)C1O)OC([*])=O
EC numbers: 2.7.8.11 (CDP-diacylglycerol--inositol 3-phosphatidyltransferase)

The same reaction in each source database:
- SABIO-RK 1888: CDP-1,2-diacylglycerol + myo-Inositol = CMP + 1-Phosphatidyl-D-myo-inositol
